MNXR176095: chondroitin sulfatase

Reaction: H(+) + sulfate + Keratan-galactose = Keratan-Gal-6S + H2O
Mass and charge balanced.
EC numbers: 3.1.6.4 (N-acetylgalactosamine-6-sulfatase)

The same reaction in each source database:
- ModelSEED rxn21955 (chondroitin sulfatase; N-acetyl-D-galactosamine-6-sulfate 6-sulfohydrolase; N-acetylgalactosamine 6-sulfatase; N-acetylgalactosamine-6-sulfatase; N-acetylgalactosamine-6-sulfate sulfatase; RXN-11568.c; acetylgalactosamine 6-sulfatase; chondroitinase; galactose-6-sulfate sulfatase): H2O + Keratan-Gal-6S = Sulfate + H+ + Keratan-galactose
- ModelSEED rxn21956 (chondroitin sulfatase; N-acetyl-D-galactosamine-6-sulfate 6-sulfohydrolase; N-acetylgalactosamine 6-sulfatase; N-acetylgalactosamine-6-sulfatase; N-acetylgalactosamine-6-sulfate sulfatase; RXN-11568.l; acetylgalactosamine 6-sulfatase; chondroitinase; galactose-6-sulfate sulfatase): H2O + Keratan-Gal-6S = Sulfate + H+ + Keratan-galactose
